ZDB-PUB-170610-4
Organism: Danio rerio
Type: Gene Ontology causal activity model

Activities:
1. activity of smad5 [PMID 28599080]
   part of: BMP signaling pathway [PMID 28599080]
2. activity of id2a [PMID 28599080]
   part of: BMP signaling pathway [PMID 28599080]
3. activity of tbx2b [PMID 28599080]
   part of: BMP signaling pathway [PMID 28599080]
4. BMP signaling pathway
   is causally upstream of, positive effect (+) step 5 (regeneration) [PMID 28599080]
5. regeneration
   occurs in: liver [PMID 28599080]
6. BMP signaling pathway
   is causally upstream of step 7 (cell population proliferation) [PMID 28599080]
7. cell population proliferation
   occurs in: epithelial cell [PMID 28599080]
   part of: regeneration (occurs in liver) [PMID 28599080]
   is causally upstream of step 8 (cell dedifferentiation) [PMID 28599080]
8. cell dedifferentiation
   occurs in: epithelial cell [PMID 28599080]
   part of: regeneration (occurs in liver) [PMID 28599080]
   is causally upstream of step 9 (hepatocyte differentiation) [PMID 28599080]
9. hepatocyte differentiation
   part of: regeneration (occurs in liver) [PMID 28599080]
10. BMP signaling pathway
   is causally upstream of step 11 (hepatocyte differentiation) [PMID 28599080]
11. hepatocyte differentiation
   part of: regeneration (occurs in liver) [PMID 28599080]

Gene products: id2a, smad5, tbx2b